CDP-1,2-dipalmitoylglycerol (cpd23593) in ModelSEED biochemistry

formula C44H79N3O15P2, charge -2, mass 953.0; SMILES CCCCCCCCCCCCCCCC(=O)OC[C@H](COP(=O)([O-])OP(=O)([O-])OC[C@H]1O[C@@H](n2ccc(N)nc2=O)[C@H](O)[C@@H]1O)OC(=O)CCCCCCCCCCCCCCC; InChIKey ITYHVANGBZMQML-BQUKFSKHSA-L

Synonyms: 1,2-dihexadecanoyl-sn-glycero-3-CDP; 1,2-dihexadecanoyl-sn-glycero-3-CDP(2-); 1,2-dihexadecanoyl-sn-glycero-3-cytidine 5'-diphosphate(2-); 1,2-dipalmitoyl-sn-glycero-3-cytidine 5'-diphosphate(2-); 5'-O-[({[(2R)-2,3-bis(hexadecanoyloxy)propoxy]phosphinato}oxy)phosphinato]cytidine; cytidine diphosphodipalmitoyl glyceride(2-)

MetaCyc CPD-12815; ChEBI 77190

Formed in:
- CTP + H+ + dipalmitoyl phosphatidate <=> PPi + CDP-1,2-dipalmitoylglycerol (rxn19272, EC 2.7.7.41)
Consumed in:
- Glycerol-3-phosphate + CDP-1,2-dipalmitoylglycerol <=> CMP + H+ + 1,2-dipalmitoyl-phosphatidylglycerol-phosphate (rxn20553, EC 2.7.8.5)
- L-Inositol + CDP-1,2-dipalmitoylglycerol <=> CMP + H+ + dipalmitoyl-L-1-phosphatidyl-inositol (rxn35671, EC 2.7.8.11)
- L-Serine + CDP-1,2-dipalmitoylglycerol <=> CMP + H+ + 1,2-dipalmitoyl-phosphatidylserine (rxn37005, EC 2.7.8.8)
- L-Inositol + CDP-1,2-dipalmitoylglycerol <=> CMP + H+ + 1,2-dihexadecanoyl-sn-glycero-3-phospho-(1D-myo-inositol) (rxn51168)
- Inositol 3-phosphate + CDP-1,2-dipalmitoylglycerol <=> CMP + H+ + 1,2-dihexadecanoyl-sn-glycero-3-phospho-(1D-myo-inositol-3-phosphate) (rxn55009)